Category: 2.4.99
Organism: Homo sapiens
Source: Almen2009, classes

Members (5):
1. ST3GAL3, ST3GAL4, ST3GAL5, ST6GALNAC4, ST8SIA1